MNXR146908: acyl-CoA:NAD+ trans-2-oxidoreductase

Reaction: NADH + trans-2-Enoyl-CoA = Acyl-CoA + NAD(+)
Not balanced or not checked.
EC numbers: 1.3.1.44 (trans-2-enoyl-CoA reductase (NAD(+)))

The same reaction in each source database:
- ModelSEED rxn05825 (acyl-CoA:NAD+ trans-2-oxidoreductase; R00384): NAD + Acyl-CoA = NADH + H+ + trans-2-Enoyl-CoA
